L-valine biosynthesis in Brucella suis biovar 1 (strain 1330)

Class: Amino-acid biosynthesis

Sub-pathway: L-valine from pyruvate
Step 2 of 4: Ketol-acid reductoisomerase (NADP(+)), gene ilvC (BR1380), UniProt Q8FZU1, EC 1.1.1.86
  (2R)-2,3-dihydroxy-3-methylbutanoate + NADP(+) = (2S)-2-acetolactate + NADPH + H(+) [RHEA:22068]
  (2R,3R)-2,3-dihydroxy-3-methylpentanoate + NADP(+) = (S)-2-ethyl-2-hydroxy-3-oxobutanoate + NADPH + H(+) [RHEA:13493]
  Cofactors: Mg(2+)
  Function: Involved in the biosynthesis of branched-chain amino acids (BCAA). Catalyzes an alkyl-migration followed by a ketol-acid reduction of (S)-2-acetolactate (S2AL) to yield (R)-2,3-dihydroxy-isovalerate. In the isomerase reaction, S2AL is rearranged via a Mg-dependent methyl migration to produce 3-hydroxy-3-methyl-2-ketobutyrate (HMKB). In the reductase reaction, this 2-ketoacid undergoes a metal-dependent reduction by NADPH to yield (R)-2,3-dihydroxy-isovalerate.
  Evidence for the pathway: by sequence model
Step 3 of 4: Dihydroxy-acid dehydratase, gene ilvD (BR0099), UniProt Q8G353, EC 4.2.1.9
  (2R)-2,3-dihydroxy-3-methylbutanoate => 3-methyl-2-oxobutanoate + H2O [RHEA:24809]
  (2R,3R)-2,3-dihydroxy-3-methylpentanoate => (S)-3-methyl-2-oxopentanoate + H2O [RHEA:27694]
  Cofactors: [2Fe-2S] cluster, Mg(2+)
  Evidence for the pathway: by sequence model
